LETM1: innate immunity interactions
Curated in InnateDB. Organism: Homo sapiens.

Complex of 22 interactors (physical association). anti tag coimmunoprecipitation, epithelial cell, embryonic kidney cell line, PMID 21903422